Schemes for genetic organization and proposed mechanism of StyA/StyB from Pseudomonas sp
StyA1 and StyA2B from Rhodococcus opacus 1CP: a Multifunctional Styrene Monooxygenase System . Dirk Tischler, et al. J Bacteriol. 2010 Oct;192(19):5220-5227. PMC2944547, F2

Schemes for genetic organization and proposed mechanism of StyA/StyB from Pseudomonas sp. VLB120 and StyA1/StyA2B from R. opacus 1CP. For simplicity, only monomers are shown. (a) For Pseudomonas sp. VLB120, gene cluster encoding the upper styrene degradation pathway: stySc and styR regulatory genes; styA and styB encoding a styrene monooxygenase, styC encoding a styrene oxide isomerase, and styD encoding phenylacetaldehyde dehydrogenase (). For R. opacus 1CP, organization of investigated styrene-catabolic genes: styA1 for putative oxygenase component of a two-component SMO and styA2B for single-component SMO (). (b) From left to right, cooperative mechanism of a typical two-component SMO of Pseudomonas (), mechanism of the self-sufficient monooxygenase StyA2B of R. opacus 1CP (), and hypothetical cooperation between StyA2B and StyA1. The FADH2 surplus of StyA2B is utilized by StyA1, yielding an increase of styrene-oxygenating activity. Dashed arrows indicate uncoupling-based FADH2 autooxidation leading to the formation of hydrogen peroxide.

Automatic matches of the figure's words to Homo sapiens gene names (unchecked): STAT5A, STAT3, STAT5B, STAT1, CAVIN2, STAT2, STAT6, STAT4
